Menaquinone biosynthesis in Phenylobacterium zucineum (strain HLK1)

Class: Quinol/quinone metabolism

Sub-pathway: menaquinol from 1,4-dihydroxy-2-naphthoate
Step 2 of 2: Ubiquinone/menaquinone biosynthesis C-methyltransferase UbiE, gene ubiE (PHZ_c3426), UniProt B4RC42, EC 2.1.1.163, 2.1.1.201
  a 2-demethylmenaquinol + S-adenosyl-L-methionine = a menaquinol + S-adenosyl-L-homocysteine + H(+) [RHEA:42640]
  a 2-methoxy-6-(all-trans-polyprenyl)benzene-1,4-diol + S-adenosyl-L-methionine = a 5-methoxy-2-methyl-3-(all-trans-polyprenyl)benzene-1,4-diol + S-adenosyl-L-homocysteine + H(+) [RHEA:28286]
  Evidence for the pathway: by sequence model
